EC 4.2.99.18: DNA-(apurinic or apyrimidinic site) lyase (BRENDA) (part 12 of 21)
Reaction: the C-O-P bond 3' to the apurinic or apyrimidinic site in DNA is broken by a beta-elimination reaction, leaving a 3'-terminal unsaturated sugar and a product with a terminal 5'-phosphate

kcat (continued):
- 0.008167 s-1 for 5'-CTCTCCCTTC-5,6-dihydrouracil-CTCCTTTCCTCT-3' (wild-type, Nei placed opposite C); Escherichia coli [Kropachev 2006]
- 0.00833 s-1 for 37mer with dihydrouridine (pH 6.8, 37°C, Scr2); Saccharomyces cerevisiae [You 1998]
- 0.00883 s-1 for DNA containing apurinic/apyrimidinic sites (wild-type, Nei placed opposite G); Escherichia coli [Kropachev 2006]
- 0.01 s-1 for DNA containing tetrahydrofuranyl/G (pH 7.5, 37°C); Saccharomyces cerevisiae [Ishchenko 2003]
- 0.01067 s-1 for DNA containing apurinic/apyrimidinic sites (wild-type, Nei placed opposite A); Escherichia coli [Kropachev 2006]
- 0.0112 s-1 for 5'-GACAAGCGCAG-(5S,6R)-2'-deoxy-5,6-dihydroxyuridine-CAGCCGAACAC-3' (wild-type, Nei placed opposite T); Escherichia coli [Kropachev 2006]
- 0.0115 s-1 for 5'-GACAAGCGCAG-(5S,6R)-2'-deoxy-5,6-dihydroxyuridine-CAGCCGAACAC-3' (wild-type, Nei placed opposite C); Escherichia coli [Kropachev 2006]
- 0.01167 s-1 for 5'-CTCTCCCTTC-5,6-dihydrouracil-CTCCTTTCCTCT-3' (mutant QLY/AAA, Nei placed opposite T); Escherichia coli [Kropachev 2006]
- 0.0117 s-1 for DNA containing 2,6-diamino-4-hydroxy-5-N-methylformamidopyrimidine/C (pH 7.5, 37°C); Saccharomyces cerevisiae [Ishchenko 2003]
- 0.013 s-1 for 5'-CTCTCCCTTC-5,6-dihydrouracil-CTCCTTTCCTCT-3' (mutant QLY/AAA, Nei placed opposite C); Escherichia coli [Kropachev 2006]
- 0.01317 s-1 for 5'-CTCTCCCTTC-8-oxo-7,8-dihydroguanine-CTCCTTTCCTCT-3' (wild-type, Nei placed opposite G); Escherichia coli [Kropachev 2006]
- 0.015 s-1 for 37mer with AP/C (pH 6.8, 37°C, Ntg2p); Saccharomyces cerevisiae [Meadows 2003]
- 0.0158 s-1 for DNA containing 2,6-diamino-4-hydroxy-5-N-methylformamidopyrimidine/C (pH 7.5, 37°C); Escherichia coli [Ishchenko 2003]
- 0.01583 s-1 for 5'-CTCTCCCTTC-8-oxo-7,8-dihydroguanine-CTCCTTTCCTCT-3' (wild-type, Nei placed opposite C); Escherichia coli [Kropachev 2006]
- 0.016 s-1 for 5'-GACAAGCGCAG-(5R,6S)-2'-deoxy-5,6-dihydroxyuridine-CAGCCGAACAC-3' (mutant QLY/AAA, Nei placed opposite G); Escherichia coli [Kropachev 2006]
- 0.02 s-1 for oligomer with G/U pair (D283/D308A mutant, pH 7.5); Homo sapiens [Lebedeva 2002]
- 0.02167 s-1 for 5'-GACAAGCGCAG-(5R,6S)-2'-deoxy-5,6-dihydroxyuridine-CAGCCGAACAC-3' (mutant QLY/AAA, Nei placed opposite T); Escherichia coli [Kropachev 2006]
- 0.0225 s-1 for 37mer with AP/C (pH 6.8, 37°C, Ntg1p); Saccharomyces cerevisiae [Meadows 2003]
- 0.023 s-1 for 5'-CTCTCCCTTC-8-oxo-7,8-dihydroguanine-CTCCTTTCCTCT-3' (wild-type, Nei placed opposite T); Escherichia coli [Kropachev 2006]
- 0.023 s-1 for 5'-GACAAGCGCAG-(5S,6R)-2'-deoxy-5,6-dihydroxyuridine-CAGCCGAACAC-3' (wild-type, Nei placed opposite A); Escherichia coli [Kropachev 2006]
- 0.0233 s-1 for 37mer with AP/T (pH 6.8, 37°C, Ntg2p); Saccharomyces cerevisiae [Meadows 2003]
- 0.0267 s-1 for DNA containing 5-hydroxy-2'-deoxyuridine/G (pH 7.5, 37°C); Escherichia coli [Ishchenko 2003]
- 0.0272 s-1 for 5'-Cy3-CAAGGTAGTrUATCCTTG-1-Black Hole Quencher1-3' (recombinant enzyme); Homo sapiens [Kim 2010]
- 0.0283 s-1 for DNA containing tetrahydrofuranyl/G (pH 7.5, 37°C); Escherichia coli [Ishchenko 2003]
- 0.03 s-1 for 35 base pair oligonucleotide containing 5,6-dihydrouracil opposite A (pH 7.6, 37°C, wild-type enzyme); Escherichia coli [Watanabe 2005]
- 0.03 s-1 for 5'-GACAAGCGCAG-(5R,6S)-2'-deoxy-5,6-dihydroxyuridine-CAGCCGAACAC-3' (wild-type, Nei placed opposite G); Escherichia coli [Kropachev 2006]
- 0.035 s-1 for 5'-GACAAGCGCAG-(5R,6S)-2'-deoxy-5,6-dihydroxyuridine-CAGCCGAACAC-3' (wild-type, Nei placed opposite A); Escherichia coli [Kropachev 2006]
- 0.04167 s-1 for 5'-GACAAGCGCAG-(5R,6S)-2'-deoxy-5,6-dihydroxyuridine-CAGCCGAACAC-3' (wild-type, Nei placed opposite C); Escherichia coli [Kropachev 2006]
- 0.043 s-1 for 35 base pair oligonucleotide containing 5,6-dihydrouracil opposite G (pH 7.6, 37°C, wild-type enzyme); Escherichia coli [Watanabe 2005]
- 0.0483 s-1 for 5'-GACAAGCGCAG-(5R,6S)-2'-deoxy-5,6-dihydroxyuridine-CAGCCGAACAC-3' (wild-type, Nei placed opposite T); Escherichia coli [Kropachev 2006]
- 0.0567 s-1 for 5'-GACAAGCGCAG-(5S,6R)-2'-deoxy-5,6-dihydroxyuridine-CAGCCGAACAC-3' (wild-type, Nei placed opposite G); Escherichia coli [Kropachev 2006]
- 0.07167 s-1 for 5'-CTCTCCCTTC-5,6-dihydrouracil-CTCCTTTCCTCT-3' (wild-type, Nei placed opposite G); Escherichia coli [Kropachev 2006]
- 0.0717 s-1 for 37mer with dihydrouridine (pH 6.8, 37°C, Scr1); Saccharomyces cerevisiae [You 1998]
- 0.075 s-1 for 35 base pair oligonucleotide containing 5,6-dihydroxy-5,6-dihydrothymine opposite G (pH 7.6, 37°C, wild-type enzyme); Escherichia coli [Watanabe 2005]
- 0.098 s-1 for 35 base pair oligonucleotide containing 5,6-dihydroxy-5,6-dihydrothymine opposite A (pH 7.6, 37°C, mutant enzyme R184A); Escherichia coli [Watanabe 2005]
- 0.098 s-1 for 35 base pair oligonucleotide containing 5,6-dihydroxy-5,6-dihydrothymine opposite A (pH 7.6, 37°C, wild-type enzyme); Escherichia coli [Watanabe 2005]
- 0.168 s-1 for 5'-Cy3-CAAGGTAGTrUATCCTTG-1-Black Hole Quencher1-3' (native enzyme); Rattus norvegicus [Kim 2010]
- 0.17 s-1 for 35 base pair oligonucleotide containing 5,6-dihydrouracil opposite G (pH 7.6, 37°C, mutant enzyme R184A); Escherichia coli [Watanabe 2005]
- 0.2 s-1 for DNA containing an abasic site (pH 7.5, mutant enzyme Y128A, high salt concentration (150 mM NaCl)); Homo sapiens [Mundle 2004]
- 0.3 s-1 for DNA containing an abasic site (pH 7.5, mutant enzyme Y269A, high salt concentration (150 mM NaCl)); Homo sapiens [Mundle 2004]
- 0.3 s-1 for oligomer with G/U pair (D283A mutant, pH 7.5); Homo sapiens [Lebedeva 2002]
- 0.308 s-1 for 30mer THF-T duplex (pH 8.0, 37°C, recombinant His-tagged enzyme); Helicobacter pylori [Turgimbayeva 2018]
- 0.5 s-1 for DNA containing an abasic site (pH 7.5, mutant enzyme Y128A, low salt concentration (82 mM NaCl)); Homo sapiens [Mundle 2004]
- 0.58 s-1 for 18-mer containing P33-labeled tetrahydrofuran (enzyme phosphorylated by casein kinase II, pH 7.5, 22°C); Cricetulus griseus [Borjigin 2010]
- 1 s-1 for 12-mer oligodeoxyribonucleotide containing a tetrahydrofuran analogue at the natural AP site (wild-type, pH 7.5, 25°C); Homo sapiens [Kanazhevskaya 2010]
- 1.2 s-1 for oligomer with G/U pair (D308A mutant, pH 7.5); Homo sapiens [Lebedeva 2002]
- 1.3 s-1 for DNA containing an abasic site (pH 7.5, mutant enzyme Y269A, low salt concentration (82 mM NaCl)); Homo sapiens [Mundle 2004]
- 1.37 s-1 for 35 base pair oligonucleotide containing 5,6-dihydrouracil opposite A (pH 7.6, 37°C, mutant enzyme R184A); Escherichia coli [Watanabe 2005]
- 1.6 s-1 for 35 base pair oligonucleotide containing 5,6-dihydroxy-5,6-dihydrothymine opposite G (pH 7.6, 37°C, mutant enzyme R184A); Escherichia coli [Watanabe 2005]
- 1.6 s-1 for DNA containing an abasic site (pH 7.5, wild-type enzyme, high salt concentration (150 mM NaCl)); Homo sapiens [Mundle 2004]
- 10 s-1 for DNA containing an abasic site (pH 7.5, wild-type enzyme, low salt concentration (82 mM NaCl)); Homo sapiens [Mundle 2004]
- 10 s-1 for DNA containing apurinic/apyrimidinic sites (5' cleavage of a reduced AP site); Homo sapiens [Mundle 2009]
- 10 s-1 for oligomer with G/U pair (wild-type, pH 7.5); Homo sapiens [Lebedeva 2002]
- 1020 s-1 for THF-containing oligonucleotide (APE1 mutant D70A, AP endonuclease activity); Homo sapiens [Castillo-Acosta 2009]
- 10440 s-1 for DNA (LMAP, 3'-phosphodiesterase activity); Leishmania major [Castillo-Acosta 2009]
- 1140 s-1 for DNA (LMAP mutant A138D, 3'-phosphodiesterase activity); Leishmania major [Castillo-Acosta 2009]
- 12120 s-1 for THF-containing oligonucleotide (APE1, AP endonuclease activity); Homo sapiens [Castillo-Acosta 2009]
- 16440 s-1 for DNA (Ape mutant D70A, 3'-phosphodiesterase activity); Homo sapiens [Castillo-Acosta 2009]
- 174 s-1 for AP-DNA-DNA; Homo sapiens [Berquist 2008]
- 19260 s-1 for THF-containing oligonucleotide (LMAP, AP endonuclease activity); Leishmania major [Castillo-Acosta 2009]
- 2.3 s-1 for DNA with 2-deoxyribonolactone (pH 7.6, room temperature); Homo sapiens [Xu 2003]
- 2.4 s-1 for DNA containing apurinic/apyrimidinic site (pH 7.6, room temperature); Homo sapiens [Xu 2003]
- 2.8 s-1 for 12-mer oligodeoxyribonucleotide containing a natural AP site (wild-type, pH 7.5, 25°C); Homo sapiens [Kanazhevskaya 2010]
- 2.91 s-1 for 43-mer oligonucleotide containing the AP-site analog THF at nt 31 (mutant C99S, presence of 2 mM Mg2+); Homo sapiens [Mantha 2008]
- 2340 s-1 for DNA (Ape1, 3'-phosphodiesterase activity); Homo sapiens [Castillo-Acosta 2009]
- 26500 s-1 for 34FDNA; Homo sapiens [Berquist 2008]
- 3.2 s-1 for 5'-TCGAGGATCCTGAGCTCGAGTCGACGXTCGCGAATTCTGCGGATCCAAGC-3' (pH 7.5, 37°C); Homo sapiens [Adhikari 2012]
- 3.36 s-1 for 43-mer oligonucleotide containing the AP-site analog THF at nt 31 (wild-type, presence of 2 mM Mg2+); Homo sapiens [Mantha 2008]
- 354 s-1 for AP-DNA (mutant Y72F); Escherichia coli [Garcin 2008]
- 4.1 s-1 for double-stranded DNA with abasic sites; Homo sapiens [Marenstein 2004]
- 4.2 s-1 for 5'-TCGAGGATCCTGAGCTCGAGTCGACGXTCGCGAATTCTGCGGATCCAAGC-3' (pH 7.5, 37°C); Mus musculus [Adhikari 2012]
- 4.2 s-1 for single-stranded DNA with abasic sites; Homo sapiens [Marenstein 2004]
- 438 s-1 for 34FRNA; Homo sapiens [Berquist 2008]
- 5.7 s-1 for 18-mer containing P33-labeled tetrahydrofuran (enzyme dephosphorylated by lambda phosphatase, pH 7.5, 22°C); Cricetulus griseus [Borjigin 2010]
- 54 s-1 for AP-DNA-RNA; Homo sapiens [Berquist 2008]
- 6300 s-1 for THF-containing oligonucleotide (LMAP mutant A138D, AP endonuclease activity); Leishmania major [Castillo-Acosta 2009]
- 72 s-1 for AP-DNA (mutant Y72A); Escherichia coli [Garcin 2008]
- 7680 s-1 for AP-DNA (mutant R37A); Escherichia coli [Garcin 2008]
- 90 s-1 for AP-DNA (wild-type); Escherichia coli [Garcin 2008]
- for AP-DNA (not detected in mutant E261Q); Escherichia coli [Garcin 2008]

kcat/KM:
- 0.63 mM-1 s-1 for 12-mer oligodeoxyribonucleotide containing a natural AP site (mutant Y171F/P173L/N174K, pH 7.5, 25°C); Homo sapiens [Kanazhevskaya 2010]
- 10000 mM-1 s-1 for 12-mer oligodeoxyribonucleotide containing a tetrahydrofuran analogue at the natural AP site (wild-type, pH 7.5, 25°C); Homo sapiens [Kanazhevskaya 2010]
- 12000 mM-1 s-1 for 18-mer containing P33-labeled tetrahydrofuran (enzyme dephosphorylated by lambda phosphatase, pH 7.5, 22°C); Cricetulus griseus [Borjigin 2010]
- 20555 mM-1 s-1 for 30mer THF-T duplex (pH 8.0, 37°C, recombinant His-tagged enzyme); Helicobacter pylori [Turgimbayeva 2018]
- 2620 mM-1 s-1 for 5'-Cy3-CAAGGTAGTrUATCCTTG-1-Black Hole Quencher1-3' (native enzyme); Rattus norvegicus [Kim 2010]
- 30000 mM-1 s-1 for 12-mer oligodeoxyribonucleotide containing a natural AP site (wild-type, pH 7.5, 25°C); Homo sapiens [Kanazhevskaya 2010]
- 64.15 mM-1 s-1 for 5'-Cy3-CAAGGTAGTrUATCCTTG-1-Black Hole Quencher1-3' (recombinant enzyme); Homo sapiens [Kim 2010]
- 7200 mM-1 s-1 for 18-mer containing P33-labeled tetrahydrofuran (enzyme phosphorylated by casein kinase II, pH 7.5, 22°C); Cricetulus griseus [Borjigin 2010]

Specific activity:
- 10 mM Mg2+, all Cys mutants except those with C99S mutation are at least as active as the wild-type APE1; Homo sapiens [Mantha 2008]
- 750 nM substrate and 100 nM enzyme and a reaction time of 3 h is sufficient to convert most, if not all, of the Rp stereoisomer substrate DNA into product; Homo sapiens [Mundle 2009]
- APE-1 expression in tissues from Helicobacter pylori-infected subjects is significantly increased compared to that in tissues from subjects after successful eradication therapy; Homo sapiens [Futagami 2008]
- APE/Ref-1 accounts for 95% of the total apurinic/apyrimidinic endonuclease activity and is essential for the protection of cells against the toxic effects of several classes of DNA-damaging agents; Homo sapiens [Yang 2008]
- APE/Ref-1 is involved in the regulation of metastatic potential in melanoma cells; Homo sapiens [Yang 2008]
- APE/Ref-1 is very sensitive to redox-status alterations. ROS regulates its activity and expression on both transcriptional and posttranscriptional levels; Homo sapiens [Yang 2008]
- APE1 exonuclease activity; Mus musculus [Dyrkheeva 2008]
- APE1 is most efficiently (5% yield) modified by DNA substrate bearing the 5'-pF group (DNAFAP-pF), which flanks a nick. This DNA structure is a model of a short-patch BER intermediate or a long-patch BER product and is an analog of the product of endonuclease or substrate of the exonuclease APE1 activity; Mus musculus [Dyrkheeva 2008]
- Activity is determined with phage T4 AP DNA endonuclease assay agrees with divalent metal (Mn2+ and Zn2+) content measured for purified His-tagged Endo IV wild-type and mutant proteins, except for E261Q and to a lesser extent E145Q, which are adjacent in the active site. Mutations of the first-shell metal-ion binding residues resulted in mild (10fold reduction activity, H109N and D179N), severe (100-2600fold reduction in activity, H69N, H182N, D229N, H216N and H231N) or complete loss (E145Q, E261Q) of catalytic activity in both the T4 AP-DNA endonuclease assay and the AP-oligonucleotide cleavage assay; Escherichia coli [Garcin 2008]
- Ape1 has only slightly more robust activity on the partial DNA-DNA duplex than on the comparable DNA/RNA duplex.; Homo sapiens [Berquist 2008]
- Ape1/Ref-1 increases the expression of glial cell-derived neurotropic factor receptor alpha1 (GFRalpha1), a key receptor for glial cell-derived neurotropic factor (GDNF). Expression of Ape1/Ref- 1 leads to an increase in the GDNF responsiveness in human fibroblast. Ape1/Ref-1 induced GFRalpha1 transcription through enhances binding of NF-kappaB complexes to the GFRalpha1 promoter.; Homo sapiens [Kim 2009]
- By adding of purified Y-box-binding protein-1 to the nuclease reaction containing 0.2 microg of TAP-hNTH1 (minimum of protein required to see cleavage of the DNA duplex), there is an 12fold increase in cleavage activity; Homo sapiens [Guay 2008]
- Cell-based analysis of redox activity for hApe1 Cys-mutants using an in vitro EMSA redox assay in which reduction of the trancription factor AP-1 by hApe1 results in a shifted band. Only C65A hApe1 is found to be redox inactive.; Homo sapiens [Georgiadis 2008]
- Cys99 in hAPE1 as a critical residue modulating function for ensuring optimum activity; Homo sapiens [Mantha 2008]
- GFRalpha1 levels correlates proportionally with Ape1/Ref-1 in cancer cells; Homo sapiens [Kim 2009]
- Increased expression of APE/Ref-1 protein in nucleus of different human melanoma cell lines; Homo sapiens [Yang 2008]
- Mutation A138D has decreased AP incision activity; Leishmania major [Castillo-Acosta 2009]
- Mutation D70A has decreased AP incision activity; Homo sapiens [Castillo-Acosta 2009]
- T58C zApe has near wild-type human Ape1 redox activity in the transactivation assay; Danio rerio [Georgiadis 2008]
- TAP-hNTH1 expressing cells transfected with a small interference RNA specific to hNTH1 show decreased protein levels and nuclease activities toward the radioactive duplex 8-oxoguanine; Homo sapiens [Guay 2008]
- The absence of Nfo and ExoA in uvrA and recA spores resulted in a slow-outgrowth phenotype; Bacillus subtilis [Ibarra 2008]
- The necessity of APE1 for cellular survival and its frequent overexpression in tumor cells strongly suggest a fundamental role of this protein in preventing cell death and in controlling cellular proliferation.; Homo sapiens [Tell 2008]
- The nucleotide incision repair (NIR) activity of APE1 provides an alternative and complementary repair pathway to BER; Homo sapiens [Castillo-Acosta 2009]
- The regulatory functions of the different APE1 activities can be fine-tuned and implemented via three different mechanisms: increase in APE1 level after transcriptional activation, relocalization of APE1 from the cytoplasm to the nucleus, and modulation of the posttranslational modifications of APE1, such as acetylation and phosphorylation.; Homo sapiens [Tell 2008]
- The specific activity is significantly increased in the case of the D70A mutant enzyme. Upon incubation at 37°C, 5 nM of purified APE1 mutant D70A remove most of the 3'-phosphoglycolate residues in 10 min, while the same enzyme amounts of APE1 converts only around 60% and 50% of the substrate into the corresponding 3'-OH form.; Homo sapiens [Castillo-Acosta 2009]
- Y-box-binding protein-1 binds specifically to the auto-inhibitory domain of hNTH1 to stimulating its activity; Homo sapiens [Guay 2008]
- Y-box-binding protein-1 strongly stimulates in vitro the activity of hNTH1 toward DNA duplex probes containing oxidized bases, lesions prone to be present in cisplatin treated cells; Homo sapiens [Guay 2008]
- activity of Cys99 mutants is comparable to that of the wild-type in 0.5 or 2mM Mg2+, while only the Cys99 mutants are strongly inhibited at 5 mM and higher Mg2+ concentration; Homo sapiens [Mantha 2008]
- cells lacking Nfo and ExoA are around 1.2times more susceptible to H2O2 treatment than cells of the parental strain; Bacillus subtilis [Ibarra 2008]
- compared to wild-type spores, nfo and exoA spores exhibit slower outgrowth, although they exhibit essentially identical rates of germination when germination is judged by determining the decrease in the OD600 of spore cultures shortly after addition of spores to germination medium; Bacillus subtilis [Ibarra 2008]
- creation of three-strand substrates provided a 2- to 2.5fold increase in the specific activity of Ape1 over the partial duplex with the abasic lesion positioned at the ssDNA-dsDNA junction (54Fendbubble18-18DNA); Homo sapiens [Berquist 2008]
- decreased levels of AP endonuclease activity (smaller amount of cleaved 14-mer products and greater amount of uncleaved 26-mer oligonucleotides) are observed in both H460 and H69 cells that express high levels of endogenous Bcl2 as compared with the other cell lines that express undetectable levels of Bcl2; Homo sapiens [Zhao 2008]
- expression of endogenous Bcl2 is associated with decreased APE1 endonuclease activity in various human lung cancer cells; Homo sapiens [Zhao 2008]
- genomic instability increased in the livers of 1-month-old methionine adenosyltransferase 1a knock-out mice, compared with wild-type mice, whereas Apex1 mRNA and protein levels are reduced by 20% and 50%, in knock-out mice of all ages; Mus musculus [Tomasi 2009]
- germination rate of spores lacking both Nfo and ExoA is similar to that of wild-type spores, but the return to vegetative growth (outgrowth) is significantly slower for the nfo exoA spores; Bacillus subtilis [Ibarra 2008]
- in mouse cultured hepatocytes, APEX1 protein levels decrease by 40% despite the increase in mRNA levels, and treatment with 2 mmol/L S-adenosylmethionine is able to completely prevent it; Mus musculus [Tomasi 2009]
- in neuronal cells, the Ape1/Ref-1-mediated increase in GDNF responsiveness not only stimulated neurite outgrowth but also protected the cells from beta-amyloid peptide and oxidative stress; Homo sapiens [Kim 2009]
- involvement of APE/Ref-1 in the process of inflammation; Homo sapiens [Yang 2008]
- mRNA levels of APE/Ref-1 decrease 43.36% and increase 31.75% in acute spinal cord injury and spinal cord injury plus embryonic neural stem cells therapy groups, respectively in acute study groups and decrease 31.97% and increase 65.13% in chronic spinal cord injury and spinal cord injury plus embryonic neural stem cells therapy groups in chronic study groups, when compared to the sham. After embryonic neural stem cells therapy, in both acute and chronic spinal cord injury groups APE/Ref-1 levels significantly improve.; Rattus norvegicus [Dagci 2008]
- no activity is detected using a probe without 8-oxoguanine residue demonstrating the specificity of hNTH1 for oxidized DNA duplex; Homo sapiens [Guay 2008]
- overexpression of Ape1 reduces cisplatin-induced apoptosis in sensory neuronal cell cultures; Rattus norvegicus [Jiang 2008]
- oxidized APE/Ref-1 lacks endonuclease activity; Homo sapiens [Yang 2008]
- specific activity in the picomolar range; Streptococcus mutans [Hahn 1999]
- substrates with either a purine (G) or a pyrimidine (C) positioned opposite the AP site and two purines flanking the abasic site shows that Ape1 incision activity under optimal reaction conditions is two to threefold higher with the GFT-CCA, CFA-GCT, and CFT-GGA arrangements relative to GFA-CCT; Homo sapiens [Berquist 2008]
- the MCF7-eluted TAP-hNTH1 protein exhibits nuclease activities on a radioactive duplex containing 8-oxoguanine residues; Homo sapiens [Guay 2008]
- the enzyme is responsible for eliminating as many as 105 potentially mutagenic and genotoxic lesions from the genome of each cell every day; Homo sapiens [Mundle 2009]
- the knockdown of endogenous Ape1/Ref-1 in pancreatic cancer cells markedly suppresses GFRalpha1 expression and invasion in response to GNDF, while overexpression of GFRalpha1 restores invasion; Homo sapiens [Kim 2009]
- the mutation frequency in outgrown nfo exoA spores is 10fold higher than that in outgrown wild-type spores treated with H2O2; Bacillus subtilis [Ibarra 2008]
- the outgrowth of spores lacking the enzyme is slowed, and the spores have an elevated mutation frequency, suggesting that these enzymes repair DNA lesions induced by oxidative stress during spore germination and outgrowth.; Bacillus subtilis [Ibarra 2008]
- the redox activity of APE/Ref-1 is regulated by chemical reduction and oxidation in vitro; Mus musculus [Merluzzi 2008]
- upon incubation at 37°C, 5 nM of LMAP protein remove most of the 3'-PG residues in 10 min, while the LMAP mutant A138D converts only around 50% of the substrate into the corresponding 3'-OH form; Leishmania major [Castillo-Acosta 2009]
- 0.0000015 µmol/min/mg (age-dependent modulation of APE activity in mouse liver organelles, 4-months, mitochondria); Mus musculus [Mitra 2007]
- 0.0000096 µmol/min/mg (age-dependent modulation of APE activity in mouse liver organelles, 10-months, mitochondria); Mus musculus [Mitra 2007]
- 0.0000096 µmol/min/mg (age-dependent modulation of APE activity in mouse liver organelles, 20-months, mitochondria); Mus musculus [Mitra 2007]
- 0.0000196 µmol/min/mg (age-dependent modulation of APE activity in mouse liver organelles, 10-months, total extract); Mus musculus [Mitra 2007]
- 0.0000232 µmol/min/mg (age-dependent modulation of APE activity in mouse liver organelles, 20-months, total extract); Mus musculus [Mitra 2007]
- 0.0000236 µmol/min/mg (age-dependent modulation of APE activity in mouse liver organelles, 4-months, total extract); Mus musculus [Mitra 2007]
- 0.000038 µmol/min/mg (age-dependent modulation of APE activity in mouse liver organelles, 4-months, nuclear); Mus musculus [Mitra 2007]
- 0.0000485 µmol/min/mg (age-dependent modulation of APE activity in mouse liver organelles, 10-months, nuclear); Mus musculus [Mitra 2007]
- 0.000072 µmol/min/mg (age-dependent modulation of APE activity in mouse liver organelles, 20-months, nuclear); Mus musculus [Mitra 2007]
- 0.00155 µmol/min/mg; Rattus norvegicus [Brictreux-Gregoire 1983]
- 0.003133 µmol/min/mg; Homo sapiens [Beloglazova 1997]
- 19 µmol/min/mg; Mus musculus [Tomkinson 1988]

References:
[Brictreux-Gregoire 1983] Brictreux-Gregoire, S.; Habraken, Y.; Verly, W.G. The apurinic/apyrimidinic endodeoxyribonuclease of rat-liver chromatin (1983), Eur. J. Biochem., 129, 509-517.
[Tomkinson 1988] Tomkinson, A.E.; Bonk, R.T.; Linn, S. Mitochondrial endonuclease activities specific for apurinic/apyrimidinic sites in DNA from mouse cells (1988), J. Biol. Chem., 263, 12532-12537.
[Beloglazova 1997] Beloglazova, N.G.; Petruseva, I.O.; Bulychev, N.V.; Maksakova, G.A.; Johnson, F.; Nevinskii, G.A. Isolation and substrate specificity of apurinic/apyrimidinic endonuclease from human placenta (1997), Mol. Biol., 31, 946-951.
[Hahn 1999] Hahn, K.; Faustoferri, R.C.; Quivey, R.G., Jr. Induction of an AP endonuclease activity in Streptococcus mutans during growth at low pH (1999), Mol. Microbiol., 31, 1489-1498.
[Ishchenko 2003] Ishchenko, A.A.; Sanz, G.; Privezentzev, C.V.; Maksimenko, A.V.; Saparbaev, M. Characterisation of new substrate specificities of Escherichia coli and Saccharomyces cerevisiae AP endonucleases (2003), Nucleic Acids Res., 31, 6344-6353.
[Lebedeva 2002] Lebedeva, N.A.; Khodyreva, S.N.; Favre, A.; Lavrik, O.I. AP endonuclease 1 has no biologically significant 3'->5'-exonuclease activity (2002), Biochem. Biophys. Res. Commun., 300, 182-187.
[Meadows 2003] Meadows, K.L.; Song, B.; Doetsch, P.W. Characterization of AP lyase activities of Saccharomyces cerevisiae Ntg1p and Ntg2p: implications for biological function (2003), Nucleic Acids Res., 31, 5560-5567.
[Xu 2003] Xu, Y.j.; DeMott, M.S.; Hwang, J.T.; Greenberg, M.M.; Demple, B. Action of human apurinic endonuclease (Ape1) on C1'-oxidized deoxyribose damage in DNA (2003), DNA Repair, 2, 175-185.
[You 1998] You, H.J.; Swanson, R.L.; Doetsch, P.W. Saccharomyces cerevisiae possesses two functional homologues of Escherichia coli endonuclease III (1998), Biochemistry, 37, 6033-6040.
[Mundle 2004] Mundle, S.T.; Fattal, M.H.; Melo, L.F.; Coriolan, J.D.; O'Regan, N.E.; Strauss, P.R. Novel role of tyrosine in catalysis by human AP endonuclease 1 (2004), DNA Repair, 3, 1447-1455.
[Marenstein 2004] Marenstein, D.R.; Wilson, D.M., 3rd; Teebor, G.W. Human AP endonuclease (APE1) demonstrates endonucleolytic activity against AP sites in single-stranded DNA (2004), DNA Repair, 3, 527-533.
[Watanabe 2005] Watanabe, T.; Blaisdell, J.O.; Wallace, S.S.; Bond, J.P. Engineering functional changes in Escherichia coli endonuclease III based on phylogenetic and structural analyses (2005), J. Biol. Chem., 280, 34378-34384.
[Kropachev 2006] Kropachev, K.Y.; Zharkov, D.O.; Grollman, A.P. Catalytic mechanism of Escherichia coli endonuclease VIII: roles of the intercalation loop and the zinc finger (2006), Biochemistry, 45, 12039-12049.
[Mitra 2007] Mitra, S.; Izumi, T.; Boldogh, I.; Bhakat, K.K.; Chattopadhyay, R.; Szczesny, B. Intracellular trafficking and regulation of mammalian AP-endonuclease 1 (APE1), an essential DNA repair protein (2007), DNA Repair, 6, 461-469.
[Tell 2008] Tell, G.; Quadrifoglio, F.; Tiribelli, C.; Kelley, M.R. The Many Functions of APE1/Ref-1: Not Only a DNA Repair Enzyme (2008), Antioxid. Redox Signal., 11, 601-619.
[Yang 2008] Yang, S.; Meyskens, F.L. Apurinic/apyrimidinic endonuclease /redox effector factor-1 (APE/Ref-1) a unique target for the prevention and treatment of human melanoma (2008), Antioxid. Redox Signal., 11, 639-650.
[Mundle 2009] Mundle, S.T.; Delaney, J.C.; Essigmann, J.M.; Strauss, P.R. Enzymatic mechanism of human apurinic/apyrimidinic endonuclease against a THF AP site model substrate (2009), Biochemistry, 48, 19-26.
[Dyrkheeva 2008] Dyrkheeva, N.S.; Khodyreva, S.N.; Lavrik, O.I. Interaction of APE1 and other repair proteins with DNA duplexes imitating intermediates of DNA repair and replication (2008), Biochemistry (Moscow), 73, 261-272.
[Jiang 2008] Jiang, Y.; Guo, C.; Vasko, M.R.; Kelley, M.R. Implications of apurinic/apyrimidinic endonuclease in reactive oxygen signaling response after cisplatin treatment of dorsal root ganglion neurons (2008), Cancer Res., 68, 6425-6434.
[Guay 2008] Guay, D.; Garand, C.; Reddy, S.; Schmutte, C.; Lebel, M. The human endonuclease III enzyme is a relevant target to potentiate cisplatin cytotoxicity in Y-box-binding protein-1 overexpressing tumor cells (2008), Cancer Sci., 99, 762-769.
[Tomasi 2009] Tomasi, M.L.; Iglesias-Ara, A.; Yang, H.; Ramani, K.; Feo, F.; Pascale, M.R.; Luz Martinez-Chantar, M.; Mato, J.M.; Lu, S.C. S-adenosylmethionine regulates apurinic/apyrimidinic endonuclease 1 stability: implication in hepatocarcinogenesis (2009), Gastroenterology, 136, 1025-1036.
[Futagami 2008] Futagami, S.; Hiratsuka, T.; Shindo, T.; Horie, A.; Hamamoto, T.; Suzuki, K.; Kusunoki, M.; Miyake, K.; Gudis, K.; Crowe, S.E.; Tsukui, T.; Sakamoto, C. Expression of apurinic/apyrimidinic endonuclease-1 (APE-1) in H. pylori-associated gastritis, gastric adenoma, and gastric cancer (2008), Helicobacter, 13, 209-218.
[Ibarra 2008] Ibarra, J.R.; Orozco, A.D.; Rojas, J.A.; Lopez, K.; Setlow, P.; Yasbin, R.E.; Pedraza-Reyes, M. Role of the Nfo and ExoA apurinic/apyrimidinic endonucleases in repair of DNA damage during outgrowth of Bacillus subtilis spores (2008), J. Bacteriol., 190, 2031-2038.
[Zhao 2008] Zhao, J.; Gao, F.; Zhang, Y.; Wei, K.; Liu, Y.; Deng, X. Bcl2 inhibits abasic site repair by down-regulating APE1 endonuclease activity (2008), J. Biol. Chem., 283, 9925-9932.
[Berquist 2008] Berquist, B.R.; McNeill, D.R.; Wilson, D.M. Characterization of abasic endonuclease activity of human Ape1 on alternative substrates, as well as effects of ATP and sequence context on AP site incision (2008), J. Mol. Biol., 379, 17-27.
[Mantha 2008] Mantha, A.K.; Oezguen, N.; Bhakat, K.K.; Izumi, T.; Braun, W.; Mitra, S. Unusual role of a cysteine residue in substrate binding and activity of human AP-endonuclease 1 (2008), J. Mol. Biol., 379, 28-37.
[Kim 2009] Kim, M.H.; Kim, H.B.; Acharya, S.; Sohn, H.M.; Jun, J.Y.; Chang, I.Y.; You, H.J. Ape1/Ref-1 induces GDNF responsiveness by upregulating GFRalpha1 expression (2009), Mol. Cell. Biol., 29, 2264-2277.
[Merluzzi 2008] Merluzzi, S.; Gri, G.; Gattei, V.; Pagano, M.; Pucillo, C. APE/Ref-1 makes fine-tuning of CD40-induced B cell proliferation (2008), Mol. Immunol., 45, 3731-3739.
[Georgiadis 2008] Georgiadis, M.M.; Luo, M.; Gaur, R.K.; Delaplane, S.; Li, X.; Kelley, M.R. Evolution of the redox function in mammalian apurinic/apyrimidinic endonuclease (2008), Mutat. Res., 643, 54-63.
[Garcin 2008] Garcin, E.D.; Hosfield, D.J.; Desai, S.A.; Haas, B.J.; Bjoeras, M.; Cunningham, R.P.; Tainer, J.A. DNA apurinic-apyrimidinic site binding and excision by endonuclease IV (2008), Nat. Struct. Mol. Biol., 15, 515-522.
[Castillo-Acosta 2009] Castillo-Acosta, V.M.; Ruiz-Perez, L.M.; Yang, W.; Gonzalez-Pacanowska, D.; Vidal, A.E. Identification of a residue critical for the excision of 3-blocking ends in apurinic/apyrimidinic endonucleases of the Xth family (2009), Nucleic Acids Res., 37, 1829-1842.
[Dagci 2008] Dagci, T.; Armagan, G.; Konyalioglu, S.; Yalcin, A. Alterations in the expression of the apurinic/apyrimidinic endonuclease-1/redox factor-1 (APE/Ref-1) and DNA damage in the caudal region of acute and chronic spinal cord injured rats treated by embryonic neural stem cells (2008), Physiol. Res., 58, 427-434.
[Kim 2010] Kim, S.E.; Gorrell, A.; Rader, S.D.; Lee, C.H. Endoribonuclease activity of human apurinic/apyrimidinic endonuclease 1 revealed by a real-time fluorometric assay (2010), Anal. Biochem., 398, 69-75.
[Kanazhevskaya 2010] Kanazhevskaya, L.Y.; Koval, V.V.; Zharkov, D.O.; Strauss, P.R.; Fedorova, O.S. Conformational transitions in human AP endonuclease 1 and its active site mutant during abasic site repair (2010), Biochemistry, 49, 6451-6461.
[Borjigin 2010] Borjigin, M.; Martinez, B.; Purohit, S.; de la Rosa, G.; Arenaz, P.; Stec, B. Chinese hamster apurinic/apyrimidinic endonuclease (chAPE1) expressed in sf9 cells reveals that its endonuclease activity is regulated by phosphorylation (2010), FEBS J., 277, 4732-4740.
[Adhikari 2012] Adhikari, S.; Manthena, P.V.; Kota, K.K.; Karmahapatra, S.K.; Roy, G.; Saxena, R.; Uren, A.; Roy, R. A comparative study of recombinant mouse and human apurinic/apyrimidinic endonuclease (2012), Mol. Cell. Biochem., 362, 195-201.
[Turgimbayeva 2018] Turgimbayeva, A.; Abeldenov, S.; Zharkov, D.O.; Ishchenko, A.A.; Ramankulov, Y.; Saparbaev, M.; Khassenov, B. Characterization of biochemical properties of an apurinic/apyrimidinic endonuclease from Helicobacter pylori (2018), PLoS ONE, 13, e0202232 .